Centrality of Myeloid-Lineage Phagocytes in Particle-Triggered Inflammation and Autoimmunity
Centrality of Myeloid-Lineage Phagocytes in Particle-Triggered Inflammation and Autoimmunity. Olivia K. Favor, et al. Front Toxicol. 2021;3:777768. PMC8915915, F2

Mechanisms of Signal 1 inflammasome priming. Inflammasome priming can be triggered by diverse stimuli including bacterial molecules (e.g., LPS), alarmins (e.g., IL-1α), or proinflammatory cytokines (e.g., IL-1β, TNF-α). LPS binds to TLR4, activates the MyD88-IRAK-TRAF6 pathway, and induces IKKβ activity within the IKK2 complex. Likewise, by binding IL-1R, IL-1α and IL-1β promote IKKβ activity through the MyD88-IRAK-TRAF6 pathway. Conversely, when TNF-α binds TNFR, the TRADD-TRAF2/5-RIP pathway induces IKKβ activity. Once activated, IKKβ phosphorylates IκB within the NF-κB complex, targeting IκB for K48 polyubiquitination and proteasomal degradation. IκB degradation liberates the NF-κB complex (i.e., P50 and p65/c-Rel) and enables its translocation to the nucleus, where it upregulates proinflammatory cytokines, chemokines, and other immune response genes.

Text mining of the figure suggests these Homo sapiens genes: TLR4, MYD88, TRAF6, IL1B, TRADD, TRAF2
